C2b-C2c:*-S2a:C1b+N2b-C1b+N2b
KEGG reaction class RC02210 (atom-type changes at the reaction centre, the different atoms and the matched atoms)

Substrate-product pairs
* Indole-3-acetaldehyde oxime / S-(Indolylmethylthiohydroximoyl)-L-cysteine
* (E)-4-Hydroxyphenylacetaldoxime / S-(Hydroxyphenylacetothiohydroximoyl)-L-cysteine
* (Z)-4-Hydroxyphenylacetaldoxime / S-(Hydroxyphenylacetothiohydroximoyl)-L-cysteine
* (Z)-Phenylacetaldehyde oxime / S-(Phenylacetothiohydroximoyl)-L-cysteine
* S-(Phenylacetothiohydroximoyl)-L-cysteine / (E)-Phenylacetaldoxime
* 4-Methylthiobutanaldoxime / S-(4-Methylthiobutylthiohydroximoyl)-L-cysteine
* (E)-Phenylacetaldoxime / S-[(Z)-N-Hydroxy(phenyl)acetimidoyl]-L-glutathione

Reactions
* Indole-3-acetaldehyde oxime + L-Cysteine + NADPH + Oxygen + H+ <=> S-(Indolylmethylthiohydroximoyl)-L-cysteine + NADP+ + 2 H2O (R08168)
* (Z)-Phenylacetaldehyde oxime + L-Cysteine + NADPH + Oxygen + H+ <=> S-(Phenylacetothiohydroximoyl)-L-cysteine + NADP+ + 2 H2O (R08653)
* (Z)-4-Hydroxyphenylacetaldehyde oxime + Oxygen + NADPH + L-Cysteine + H+ <=> S-(Hydroxyphenylacetothiohydroximoyl)-L-cysteine + NADP+ + 2 H2O (R08659)
* 4-Methylthiobutanaldoxime + L-Cysteine + [Reduced NADPH---hemoprotein reductase] + Oxygen <=> S-(4-Methylthiobutylthiohydroximoyl)-L-cysteine + [Oxidized NADPH---hemoprotein reductase] + 2 H2O (R08666)
* (E)-Phenylacetaldoxime + L-Cysteine + NADPH + Oxygen + H+ <=> S-(Phenylacetothiohydroximoyl)-L-cysteine + NADP+ + 2 H2O (R10670)
* (E)-4-Hydroxyphenylacetaldehyde oxime + L-Cysteine + NADPH + Oxygen + H+ <=> S-(Hydroxyphenylacetothiohydroximoyl)-L-cysteine + NADP+ + 2 H2O (R10672)
* (E)-Phenylacetaldoxime + [Reduced NADPH---hemoprotein reductase] + Glutathione + Oxygen <=> S-[(Z)-N-Hydroxy(phenyl)acetimidoyl]-L-glutathione + [Oxidized NADPH---hemoprotein reductase] + 2 H2O (R11737)

Pathways
* Tryptophan metabolism (rn00380)
* Glucosinolate biosynthesis (rn00966)
* Metabolic pathways (rn01100)
* Biosynthesis of secondary metabolites (rn01110)
* 2-Oxocarboxylic acid metabolism (rn01210)

Orthologs
* aromatic aldoxime N-monooxygenase [EC:1.14.14.45] (K11818)
* (methylthio)alkanaldoxime N-monooxygenase [EC:1.14.14.43] (K12156)
